Automatic matches of the figure's words to Homo sapiens gene names (unchecked): TGFB1, TGFB3, TGFB2

Caption: It is the summary of the mechanism of lncRNAs that regulate hepatic fibrosis through TGF-β signaling pathway, DNA methylation and ceRNA in this review
Paper: The roles of lncRNA in hepatic fibrosis. Hu Peng, et al. Cell Biosci. 2018;8:63. PMC6282372, F1
Pathway figure: It is the summary of the mechanism of lncRNAs that regulate hepatic fibrosis through TGFB signaling pathway, DNA methylation and ceRNA in this review
